Pathway: 1,6-anhydro-N-acetylmuramate degradation
Organism: Bradyrhizobium diazoefficiens (strain JCM 10833 / BCRC 13528 / IAM 13628 / NBRC 14792 / USDA 110)

Class: Amino-sugar metabolism

Member: Anhydro-N-acetylmuramic acid kinase, gene anmK (blr4331), UniProt Q89M62, EC 2.7.1.170
  1,6-anhydro-N-acetyl-beta-muramate + ATP + H2O = N-acetyl-D-muramate 6-phosphate + ADP + H(+) [RHEA:24952]
  Evidence for the pathway: by sequence model
